Caption: SARS-CoV-2-induced cytokine storm and mechanism of action of anti-IL-6 and anti-IL-6R drugs. IL-6/IL-6R signaling pathway: the binding of IL-6 to its soluble (sIL-6R) and membrane-bound receptors (mIL-6R) determines their dimerization, resulting in the juxtaposing of receptor-associated JAKs. The JAKs subsequently undergo auto-phosphorylation and/or transphosphorylation on target tyrosine residues. The activation of JAKs results in the propagation of the cytokine-mediated signal and finally determines the activation of transcription factors, such as the STATs. The activated STATs dimerize and translocate to the cell nucleus to induce or suppress target genes []. Anti-IL-6 and anti-IL-6R agents inhibit sIL-6R and mIL-6R-mediated signaling. IL-6 interleukin 6, IL-6R interleukin 6 receptor, JAK Janus kinase, SARS-CoV-2 severe acute respiratory syndrome coronavirus-2, STAT Signal Transducer and Activator of Transcription
Paper: Potential Role of Anti-interleukin (IL)-6 Drugs in the Treatment of COVID-19: Rationale, Clinical Evidence and Risks. Salvatore Crisafulli, et al. BioDrugs. 2020 Jun 15 :1-8. PMC7299248, F1
Pathway figure: SARS-CoV-2-induced cytokine storm and mechanism of action of anti-IL-6 and anti-IL-6R drugs
